Dietary Fats
Danio rerio, Comparative Toxicogenomics Database, MeSH D004041

Interactions in context:
- [Dietary Fats co-treated with Ethanol co-treated with Diethylhexyl Phthalate] affects the expression of AHR2 mRNA (PMID 33022287)
- [Dietary Fats co-treated with Ethanol co-treated with Diethylhexyl Phthalate] affects the expression of CP mRNA (PMID 33022287)
- [Dietary Fats co-treated with Ethanol co-treated with Diethylhexyl Phthalate] affects the expression of CYP4T8 mRNA (PMID 33022287)
- [Dietary Fats co-treated with Ethanol co-treated with Diethylhexyl Phthalate] affects the expression of RELA mRNA (PMID 33022287)
- [Dietary Fats co-treated with Ethanol co-treated with Diethylhexyl Phthalate] affects the expression of TFA mRNA (PMID 33022287)

Effects on cell and tissue processes:
- [Dietary Fats co-treated with cyproconazole] affects lipid droplet formation, in Jaw (PMID 36951524)
- [Dietary Fats co-treated with cyproconazole] affects lipid droplet formation, in Blood Vessels (PMID 36951524)
- [Dietary Fats co-treated with cyproconazole] affects lipid droplet formation, in Head (PMID 36951524)
